Reaction: Caspase-9 + XIAP <-> Caspase-9-XIAP complex (SABIO-RK)

Homo sapiens: enzyme, XIAP (P98170), CASP9 (P55211), XIAP (P98170), CASP9 (P55211). Source: Mathematical modeling identifies inhibitors of apoptosis as mediators of positive feedback and bistability (PMID 16978046).
  - Caspase-9 + XIAP => Caspase-9-XIAP complex